L-leucine biosynthesis in Aquifex aeolicus (strain VF5)

Class: Amino-acid biosynthesis

Sub-pathway: L-leucine from 3-methyl-2-oxobutanoate
Step 1 of 4: 2-isopropylmalate synthase, gene leuA (aq_2090), UniProt O67862, EC 2.3.3.13
  3-methyl-2-oxobutanoate + acetyl-CoA + H2O = (2S)-2-isopropylmalate + CoA + H(+) [RHEA:21524]
  Cofactors: Mn(2+)
  Location: Cytoplasm
  Evidence for the pathway: by sequence model
Step 2 of 4: 3-isopropylmalate dehydratase large subunit, gene leuC (aq_940), UniProt O67078, EC 4.2.1.33
  (2R,3S)-3-isopropylmalate = (2S)-2-isopropylmalate [RHEA:32287]
  Cofactors: [4Fe-4S] cluster
  Evidence for the pathway: by sequence model
Step 2 of 4: 3-isopropylmalate dehydratase small subunit, gene leuD (aq_1398), UniProt O67399, EC 4.2.1.33
  (2R,3S)-3-isopropylmalate = (2S)-2-isopropylmalate [RHEA:32287]
  Function: Catalyzes the isomerization between 2-isopropylmalate and 3-isopropylmalate, via the formation of 2-isopropylmaleate.
Step 3 of 4: 3-isopropylmalate dehydrogenase, gene leuB (aq_244), UniProt O66607, EC 1.1.1.85
  (2R,3S)-3-isopropylmalate + NAD(+) = 4-methyl-2-oxopentanoate + CO2 + NADH [RHEA:32271]
  Cofactors: Mg(2+), Mn(2+)
  Location: Cytoplasm
  Function: Catalyzes the oxidation of 3-carboxy-2-hydroxy-4-methylpentanoate (3-isopropylmalate) to 3-carboxy-4-methyl-2-oxopentanoate. The product decarboxylates to 4-methyl-2 oxopentanoate (By similarity).
Step 4 of 4: Probable branched-chain-amino-acid aminotransferase, gene ilvE (aq_1893), UniProt O67733, EC 2.6.1.42
  L-leucine + 2-oxoglutarate = 4-methyl-2-oxopentanoate + L-glutamate [RHEA:18321]
  L-isoleucine + 2-oxoglutarate = (S)-3-methyl-2-oxopentanoate + L-glutamate [RHEA:24801]
  L-valine + 2-oxoglutarate = 3-methyl-2-oxobutanoate + L-glutamate [RHEA:24813]
  Cofactors: pyridoxal 5'-phosphate
  Function: Acts on leucine, isoleucine and valine.
